Organism: Streptococcus agalactiae serotype V (strain ATCC BAA-611 / 2603 V/R)

Sub-pathway: L-asparagine from L-aspartate (ammonia route)
Step 1 of 1: Aspartate--ammonia ligase, gene asnA (SAG0450), UniProt Q8E1B0, EC 6.3.1.1
  L-aspartate + NH4(+) + ATP = L-asparagine + AMP + diphosphate + H(+) [RHEA:11372]
  Location: Cytoplasm
  Evidence for the pathway: by sequence model

Pathway: L-asparagine biosynthesis (amino-acid biosynthesis) in Streptococcus agalactiae serotype V (strain ATCC BAA-611 / 2603 V/R).
